Organism: Mycobacterium bovis (strain ATCC BAA-935 / AF2122/97)

Member: 1,4-alpha-glucan branching enzyme GlgB, gene glgB (BQ2027_MB1361C), UniProt P59816, EC 2.4.1.18
  Transfers a segment of a (1->4)-alpha-D-glucan chain to a primary hydroxy group in a similar glucan chain.
  Function: Catalyzes the formation of the alpha-1,6-glucosidic linkages in glycogen by scission of a 1,4-alpha-linked oligosaccharide from growing alpha-1,4-glucan chains and the subsequent attachment of the oligosaccharide to the alpha-1,6 position.
  Evidence for the pathway: by sequence model
Member: Glucose-1-phosphate adenylyltransferase, gene glgC (BQ2027_MB1245), UniProt P64242, EC 2.7.7.27
  alpha-D-glucose 1-phosphate + ATP + H(+) = ADP-alpha-D-glucose + diphosphate [RHEA:12120]
  Function: Involved in the biosynthesis of ADP-glucose, a building block, required in the biosynthesis of maltose-1-phosphate (M1P) and in the elongation reactions to produce linear alpha-1,4-glucans. Catalyzes the reaction between ATP and alpha-D-glucose 1-phosphate (G1P) to produce pyrophosphate and ADP-Glc.
  Evidence for the pathway: by sequence model
Member: Alpha-1,4-glucan:maltose-1-phosphate maltosyltransferase, gene glgE (BQ2027_MB1362C), UniProt P63532, EC 2.4.99.16
  alpha-maltose 1-phosphate + [(1->4)-alpha-D-glucosyl](n) = [(1->4)-alpha-D-glucosyl](n+2) + phosphate [RHEA:42692]
  Function: Maltosyltransferase that uses maltose 1-phosphate (M1P) as the sugar donor to elongate linear or branched alpha-(1->4)-glucans. Is involved in a branched alpha-glucan biosynthetic pathway from trehalose, together with TreS, Mak and GlgB.
  Evidence for the pathway: by sequence model
Member: Maltokinase, gene mak (BQ2027_MB0132), UniProt Q7U2S7, EC 2.7.1.175
  D-maltose + ATP = alpha-maltose 1-phosphate + ADP + H(+) [RHEA:31915] PMID:20507595
  Regulation: Inhibited by glycerol and zinc ions.

Pathway: glycogen biosynthesis (glycan biosynthesis) in Mycobacterium bovis (strain ATCC BAA-935 / AF2122/97).
